A KEGG ortholog group

## Pathways
  Viral genome structure (map03230)
  Viral life cycle - HIV-1 (map03250)
  Virion - Human immunodeficiency virus (map03260)

## Functional classification
  KEGG Orthology (KO) > Brite Hierarchies > Protein families: metabolism > Peptidases and inhibitors
  KEGG Orthology (KO) > Brite Hierarchies > Viral protein families > Viral proteins
  Enzymes > 3. Hydrolases > 3.4  Acting on peptide bonds (peptidases) > 3.4.23  Aspartic endopeptidases > 3.4.23.16  HIV-1 retropepsin
  Enzymes > 3. Hydrolases > 3.4  Acting on peptide bonds (peptidases) > 3.4.23  Aspartic endopeptidases > 3.4.23.47  HIV-2 retropepsin
  Peptidases and inhibitors > Aspartic peptidases > Family A2: retropepsin family
  Viral proteins > ssRNA-RT viruses > Human immunodeficiency virus

Name of this ortholog: HIV protease
KEGG ortholog K22599
Symbol: PR
EC: 3.4.23.16, 3.4.23.47

## References
  Li Y et al. Complete nucleotide sequence, genome organization, and biological properties of human immunodeficiency virus type 1 in vivo: evidence for limited defectiveness and complementation. J Virol 66:6587-600 (1992) PMID:1404605
